OptFlux repository model iTT548: Reactions with no subsystem
Organism: an organism that the file does not name
4 reactions and 2 genes.

reaction | equation | compartment | EC | gene rule | PMID
prephenate dehydratase | Hydron + Prephenate => H2O + CO2 + Phenylpyruvate | cytoplasm | 4.2.1.51 | - | -
glucosamine-6-phosphate deaminase | H2O + D-Glucosamine 6-phosphate => D-Fructose 6-phosphate + Ammonia | cytoplasm | 3.5.99.6 | TTC1074 | -
gluconate 5-dehydrogenase (NAD+) | Hydron + Nicotinamide adenine dinucleotide (NADH) + 5-Dehydro-D-gluconate => Nicotinamide adenine dinucleotide (NAD) + D-Gluconate | cytoplasm | 1.1.1.69 | TTC0235 | -
gluconate 5-dehydrogenase (NADP+) | Hydron + Reduced nicotinamide adenine dinucleotide phosphate (NADPH) + 5-Dehydro-D-gluconate => Nicotinamide adenine dinucleotide phosphate (NADP) + D-Gluconate | cytoplasm | 1.1.1.69 | TTC0235 | -

Genes: TTC1074, TTC0235